EC 1.3.1.85: crotonyl-CoA carboxylase/reductase

Other names: CCR; crotonyl-CoA reductase (carboxylating)
Class: Oxidoreductases (EC 1.-.-.-) > Acting on the CH-CH group of donors (EC 1.3.-.-) > With NAD(+) or NADP(+) as acceptor (EC 1.3.1.-)
Reaction catalysed:
- (2S)-ethylmalonyl-CoA + NADP(+) = (2E)-butenoyl-CoA + CO2 + NADPH
Rhea reactions: (2S)-ethylmalonyl-CoA + NADP(+) = (2E)-butenoyl-CoA + CO2 + NADPH (RHEA:28082)
Comments:
- The reaction is catalyzed in the reverse direction.
- This enzyme, isolated from the bacterium Rhodobacter sphaeroides, catalyzes (E)-but-2-enoyl-CoA-dependent oxidation of NADPH in the presence of CO2.
- When CO2 is absent, the enzyme catalyzes the reduction of (E)-but-2-enoyl-CoA to butanoyl-CoA, but with only 10% of maximal activity (relative to (E)-but-2-enoyl-CoA carboxylation).

Swiss-Prot proteins (1 in 1 organisms):
- Cereibacter sphaeroides (strain ATCC 17023 / DSM 158 / JCM 6121 / CCUG 31486 / LMG 2827 / NBRC 12203 / NCIMB 8253 / ATH 2.4.1.) (Rhodobacter sphaeroides): ccr (Q3IZ91)
